A biochemical reaction

[Equation]
S-[(Z)-N-Hydroxy(phenyl)acetimidoyl]-L-glutathione + H2O <=> (Z)-1-(L-Cysteinylglycine-S-yl)-N-hydroxy-2-phenylethane-1-imine + L-Glutamate

[Compounds]
- H2O (C00001, H2O)
- L-Glutamate (C00025, C5H9NO4)
- S-[(Z)-N-Hydroxy(phenyl)acetimidoyl]-L-glutathione (C21622, C18H24N4O7S)
- (Z)-1-(L-Cysteinylglycine-S-yl)-N-hydroxy-2-phenylethane-1-imine (C21667, C13H17N3O4S)

[Substrate-product pairs]
- S-[(Z)-N-Hydroxy(phenyl)acetimidoyl]-L-glutathione / (Z)-1-(L-Cysteinylglycine-S-yl)-N-hydroxy-2-phenylethane-1-imine (RC00064)
- L-Glutamate / S-[(Z)-N-Hydroxy(phenyl)acetimidoyl]-L-glutathione (RC00090)

This reaction is S-[(Z)-N-hydroxy(phenyl)acetimidoyl]-L-glutathione gamma-glutamylhydrolase.
KEGG reaction R11795

[Enzymes]
- glucosinolate gamma-glutamyl hydrolase (EC 3.4.19.16)

[Orthologs]
- glucosinolate gamma-glutamyl hydrolase (GGP, K22314): Arabidopsis AT2G23960, AT2G23970, GGP1, AT4G30540, GGP3

[Cross-references]
- RHEA: 52763
